Choline
Musca domestica, Comparative Toxicogenomics Database, MeSH D002794

Choline results in increased activity of protein:
- HISCL1 (PMID 27139242)
